# HCV NS5A inhibitor
KEGG drug group DG01999

Class
- Antiviral
- DG03198  Anti-HCV agent

Members
- Daclatasvir
- D10065  Daclatasvir (USAN)
- D10105  Daclatasvir dihydrochloride (USAN); Daclatasvir hydrochloride (JAN)
- D10625  Elbasvir (JAN/USAN/INN)
- D12247  Coblopasvir (INN)
- Ravidasvir
- D12744  Ravidasvir (USAN/INN)
- D12745  Ravidasvir hydrochloride (USAN)
- Ledipasvir
- D10442  Ledipasvir (USAN/INN)
- D10599  Ledipasvir acetonate (JAN)
- Ombitasvir
- D10576  Ombitasvir (USAN/INN)
- D10598  Ombitasvir hydrate (JAN)
- D10665  Samatasvir (USAN/INN)
- D10806  Velpatasvir (JAN/USAN/INN)
- D10816  Pibrentasvir (JAN/USAN/INN)
- D11217  Ruzasvir (USAN/INN)
